Caption: Schematic pathway of GSL biosynthesis. GSLs and the related molecules referred to in this review are shown.
Paper: Multiplicity of Glycosphingolipid-Enriched Microdomain-Driven Immune Signaling. Noriko Yokoyama, et al. Int J Mol Sci. 2021 Sep;22(17):9565. PMC8430928, F1
Pathway figure: Multiplicity of Glycosphingolipid-Enriched Microdomain-Driven Immune Signaling
